ZSWIM7 (Homo sapiens): relations recorded in Comparative Toxicogenomics Database

ZSWIM7 is affected by (-)-demecolcine [PMID 23649840]; 2,2',5,5'-tetrachlorobiphenyl [PMID 36804509]; all-trans-retinoic acid [PMID 23724009]; benzo[a]pyrene [PMID 27901495]; bisphenol A [PMID 31601247]; copper(II) sulfate [PMID 19549813]; formaldehyde [PMID 23649840]; perfluorononanoic acid [PMID 32588087]; rotenone [PMID 29955902]; sodium arsenite [PMID 34032870]; temozolomide [PMID 31758290]; urethane [PMID 28818685]; valproic acid [PMID 25979313, 29154799].